An enzyme

Reaction
UDP-N-acetyl-D-glucosamine + beta-D-glucuronosyl-(1->4)-N-acetyl-alpha-D-glucosaminyl-proteoglycan = UDP + N-acetyl-alpha-D-glucosaminyl-(1->4)-beta-D-glucuronosyl-(1->4)-N-acetyl-alpha-D-glucosaminyl-proteoglycan

Reactions in KEGG
UDP-N-acetyl-D-glucosamine + G00163 <=> UDP + G00164 (R05936)
beta-D-Glucuronosyl-(1->4)-N-acetyl-alpha-D-glucosaminylproteoglycan + UDP-N-acetyl-alpha-D-glucosamine <=> UDP + N-Acetyl-alpha-D-glucosaminyl-(1->4)-beta-D-glucuronosyl-(1->4)-N-acetyl-alpha-D-glucosaminylproteoglycan (R07334)
G00165 + UDP-N-acetyl-D-glucosamine <=> G13062 + UDP (R10139)

Substrates
UDP-N-acetyl-D-glucosamine; beta-D-glucuronosyl-(1->4)-N-acetyl-alpha-D-glucosaminyl-proteoglycan

Products
UDP; N-acetyl-alpha-D-glucosaminyl-(1->4)-beta-D-glucuronosyl-(1->4)-N-acetyl-alpha-D-glucosaminyl-proteoglycan

Pathways
Glycosaminoglycan biosynthesis - heparan sulfate / heparin (map00534)
Metabolic pathways (map01100)

Name of this enzyme: glucuronosyl-N-acetylglucosaminyl-proteoglycan 4-alpha-N-acetylglucosaminyltransferase
EC 2.4.1.224
Class: Transferases > Glycosyltransferases > Hexosyltransferases
Systematic name: UDP-N-acetyl-D-glucosamine:beta-D-glucuronosyl-(1->4)-N-acetyl-alpha-D-glucosaminyl-proteoglycan 4-alpha-N-acetylglucosaminyltransferase
Also called: alpha-N-acetylglucosaminyltransferase II glucuronyl-N-acetylglucosaminylproteoglycan alpha-1,4-N-acetylglucosaminyltransferase

Comment
Involved in the biosynthesis of heparin and heparan sulfate. Some forms of the enzyme from human (particularly the enzyme complex encoded by the EXT1 and EXT2 genes) act as bifunctional glycosyltransferases, which also have the 4-beta-glucuronosyltransferase (EC 2.4.1.225, N-acetylglucosaminyl-proteoglycan 4-beta-glucuronosyltransferase) activity required for the synthesis of the heparan sulfate disaccharide repeats. Other human forms of this enzyme (e.g. the product of the EXTL1 gene) have only the 4-alpha-N-acetylglucosaminyltransferase activity. In Caenorhabditis elegans, the product of the rib-2 gene displays the activities of this enzyme as well as EC 2.4.1.223, glucuronosyl-galactosyl-proteoglycan 4-alpha-N-acetylglucosaminyltransferase.

Orthologs
alpha-1,4-N-acetylglucosaminyltransferase EXTL3 (EXTL3, K02370): human EXTL3
glucuronyl/N-acetylglucosaminyl transferase EXT2 (EXT2, K02367): human EXT2
alpha-1,4-N-acetylglucosaminyltransferase EXTL1 (EXTL1, K02368): human EXTL1
glucuronyl/N-acetylglucosaminyl transferase EXT1 (EXT1, K02366): human EXT1

History
EC 2.4.1.224 created 2002

References
Kim BT et al. Human tumor suppressor EXT gene family members EXTL1 and EXTL3 encode alpha 1,4- N-acetylglucosaminyltransferases that likely are involved in heparan sulfate/ heparin biosynthesis. Proc Natl Acad Sci U S A 98:7176-81 (2001) PMID:11390981
Kitagawa H et al. rib-2, a Caenorhabditis elegans homolog of the human tumor suppressor EXT genes encodes a novel alpha1,4-N-acetylglucosaminyltransferase involved in the biosynthetic initiation and elongation of heparan sulfate. J Biol Chem 276:4834-8 (2001) PMID:11121397
Senay C et al. The EXT1/EXT2 tumor suppressors: catalytic activities and role in heparan sulfate biosynthesis. EMBO Rep 1:282-6 (2000) PMID:11256613
Lind T et al. The putative tumor suppressors EXT1 and EXT2 are glycosyltransferases required for the biosynthesis of heparan sulfate. J Biol Chem 273:26265-8 (1998) PMID:9756849
